Text mining of the figure suggests these Homo sapiens genes: ATIC, ADSL, PPAT, PAICS, AIR, GART, PFAS
Text mining of the figure suggests these Mus musculus genes: Atic, oh, H20, thf, Adsl, Ppat, Paics, Gart, Pfas

Caption: Accumulation of intermediates and their de-/phosphorylated forms along the PDNS pathway due to individual defects of enzymes. Enzyme defects are shown by a double red line across a particular reaction of the pathway. For a given metabolite, the blue/red color of a box represents decreased/increased level of the deficient cell line compared to controls according to ln (fold change), while the shade reflects −log10 (p-value) with a lighter/darker color for a statistically less/more significant difference (based on a t-test). Abbreviations: phosphoribosylamine (PRA), glycinamideribonucleotide (GAR), N-formylglycinamide ribonucleotide (FGAR), diphosphate form of FGAR (FGAr-2P), triphosphate form of FGAR (FGAr-3P), N-formylglycinamidine ribonucleotide (FGAMR), aminoimidazole ribonucleotide (AIR), carboxyaminoimidazole ribonucleotide (CAIR), N-succinocarboxamide-5-aminoimidazole ribonucleotide (SAICAR), 5-aminoimidazole-4-carboxamide ribonucleotide (AICAR), triphosphate form of AICAR (AICAr-3P), 5-formamido-4-imidazolecarboxamide ribonucleotide (FAICAR), inosine-5-monophosphate (IMP), glutamine (Gln), glutamate (Glu), pyrophosphate (PPi), adenosine-5-triphosphate (ATP), adenosine-5-diphosphate (ADP), glycine (Gly), phosphate (Pi), N10-formyl tetrahydrofolate (N10-formyl THF), tetrahydrofolate (THF), hydrogen carbonic acid (HCO3−), aspartate (Asp). Riboside forms of PDNS intermediates are marked with small letter r. Enzyme abbreviations are described in the second paragraph of the Introduction.
Paper: Combined Targeted and Untargeted Profiling of HeLa Cells Deficient in Purine De Novo Synthesis. Lucie Mádrová, et al. Metabolites. 2022 Mar;12(3):241. PMC8948957, F2
Pathway figure: Combined Targeted and Untargeted Profiling of HeLa Cells Deficient in Purine De Novo Synthesis
